PRKCZ
Type: protein
Organism: Homo sapiens
Identifier: Q05513
Protein name: Protein kinase C zeta type

Targets:
- PRKCZ up-regulates the activity of ADARB1 by phosphorylation at Ser216, Ser211. PMID 29694894
- PRKCZ up-regulates ADD1 by phosphorylation at Ser726. PMID 8810272, PMID 9679146
- PRKCZ up-regulates the activity of AKT2 by phosphorylation at Thr309. PMID 9512493
- PRKCZ up-regulates the activity of AKT3 by phosphorylation at Ser472, Thr305. PMID 12162751, PMID 9512493
- PRKCZ up-regulates AQP9 by phosphorylation at Ser11. PMID 21873454
- PRKCZ up-regulates the activity of ARHGDIA by phosphorylation. PMID 17389234
- PRKCZ up-regulates the activity of ATP1A1 by phosphorylation at Ser16. PMID 12671055
- PRKCZ up-regulates CHAT by phosphorylation at Ser594, Ser558. PMID 15381704
- PRKCZ up-regulates the activity of GRM5 by phosphorylation at Thr841, Ser840. PMID 15894802
- PRKCZ up-regulates the activity of GSTP1 by phosphorylation at Ser185, Ser43. PMID 15604283
- PRKCZ up-regulates the activity of IKBKB by phosphorylation at Ser181, Ser177. PMID 10022904
- PRKCZ up-regulates the activity of MGluR (protein family) by phosphorylation. PMID 15894802
- PRKCZ up-regulates NCF1 by phosphorylation at Ser370, Ser315, Ser328, Ser359, Ser304, Ser320, Ser303, Ser379. PMID 12056906
- PRKCZ up-regulates NR1H4 by phosphorylation at Thr456. PMID 18668687
- PRKCZ up-regulates NfKb-p65/p50 (complex) by phosphorylation. PMID 17183360
- PRKCZ up-regulates PARD3 by phosphorylation at Ser827. PMID 12390250
- PRKCZ stabilizes PARD6A by phosphorylation at Ser345. PMID 23249950
- PRKCZ up-regulates the activity of PLA2G4A by phosphorylation at Thr376. PMID 32559461
- PRKCZ up-regulates the activity of PPP1R14A by phosphorylation at Thr38. PMID 32471307
- PRKCZ up-regulates PRKCZ by phosphorylation at Thr560. PMID 11141077
- PRKCZ up-regulates the activity of PSEN1 by phosphorylation at Ser346. PMID 14576165
- PRKCZ up-regulates the activity of PTPN7 by phosphorylation at Ser246. PMID 16479000
- PRKCZ up-regulates RELA by phosphorylation at Ser311; target in NfKb-p65/p50. PMID 17183360
- PRKCZ up-regulates SP1 by phosphorylation at Ser641, Thr668, Ser670, Thr681. PMID 19464346, PMID 18258854, PMID 16943418
- PRKCZ up-regulates the activity of STK11 by phosphorylation at Ser428. PMID 18250273
- PRKCZ up-regulates STK11 by phosphorylation at Ser307. PMID 19414597
- PRKCZ up-regulates the activity of VIM by phosphorylation at Ser34. PMID 33525953
- PRKCZ down-regulates ADD2 by phosphorylation at Ser713. PMID 16116087
- PRKCZ down-regulates the activity of BAX by phosphorylation at Ser184. PMID 17525161
- PRKCZ down-regulates CASP9 by phosphorylation at Ser144. PMID 16287866
- PRKCZ destabilizes CTNNB1 by phosphorylation at Ser45, Ser552, Ser675. PMID 25660024
- PRKCZ down-regulates GSK3B by phosphorylation at Ser9. PMID 14657655
- PRKCZ down-regulates the activity of HABP4 by phosphorylation at Thr375, Thr354. PMID 14699138
- PRKCZ down-regulates the activity of IRS1 by phosphorylation at Ser307. PMID 15069075
- PRKCZ down-regulates IRS1 by phosphorylation at Ser323. PMID 15069075
- PRKCZ destabilizes IRS1 by phosphorylation at Ser1101. PMID 17360977
- PRKCZ down-regulates the activity of MAP1LC3B by phosphorylation at Thr50. PMID 31857374
- PRKCZ down-regulates the activity of MAPK7 by phosphorylation. PMID 20538799
- PRKCZ down-regulates the activity of MAPT by phosphorylation at Ser324. PMID 10090741
- PRKCZ down-regulates MARK2 by phosphorylation at Thr596. PMID 15084291
- PRKCZ down-regulates MARK3 by phosphorylation at Thr564. PMID 15084291
- PRKCZ down-regulates MYH10 by phosphorylation at Ser1937. PMID 16611744
- PRKCZ down-regulates the activity of NOS3 by phosphorylation at Thr495. PMID 24379783
- PRKCZ destabilizes NREP by phosphorylation at Ser59. PMID 16229809
- PRKCZ destabilizes PIAS4 by phosphorylation at Ser18. PMID 27162139
- PRKCZ destabilizes SNAI1 by phosphorylation at Ser249. PMID 30804505
- PRKCZ destabilizes YAP1 by phosphorylation at Thr110, Ser109. PMID 25660024
- PRKCZ down-regulates the activity of YWHAB by phosphorylation at Thr143. PMID 10620507
- PRKCZ acts, with unknown effect, on TRAF2 by phosphorylation at Ser55. PMID 19336568
- PRKCZ acts, with unknown effect, on WWC1 by phosphorylation at Ser975, Ser978. PMID 15081397